ER membrane protein complex subunit 7
KEGG ortholog K23568
Symbol: EMC7

Functional classification:
  KEGG Orthology (KO) > Brite Hierarchies > Protein families: genetic information processing > Membrane trafficking
  Membrane trafficking > Endoplasmic reticulum (ER) - Golgi transport > Others > ER membrane protein complex

Genes in model organisms:
  Homo sapiens (human): EMC7
  Mus musculus (house mouse): Emc7
  Drosophila melanogaster (fruit fly): EMC7
  Caenorhabditis elegans (nematode): C35D10.1
  Arabidopsis thaliana (thale cress): AT2G25310, AT4G32130
  Rattus norvegicus (rat): Emc7
  Danio rerio (zebrafish): emc7b, emc7a
  Oryza sativa japonica (Japanese rice): 4341644

Cross-references:
  TC: 3.A.27.1

References:
  O'Brien KP et al. Characterization of five novel human genes in the 11q13-q22 region. Biochem Biophys Res Commun 273:90-4 (2000) PMID:10873569
